UDP-3-acetamido-2-amino-2,3-dideoxy-alpha-D-glucopyranose biosynthesis (MetaCyc pathway; reactions matched in BKMS-react)

1. UDP-N-acetyl-alpha-D-glucosamine + NAD+ = UDP-2-acetamido-3-dehydro-2-deoxy-alpha-D-glucopyranose + NADH + H+
   enzyme: UDP-N-acetylglucosamine 3-dehydrogenase (EC 1.1.1.374)
   note: natural substrates
   ids: MetaCyc RXN-15615; BRENDA BR51097
2. UDP-2-acetamido-3-amino-2,3-dideoxy-alpha-D-glucopyranose + 2-oxoglutarate = UDP-N-acetyl-3-dehydro-alpha-D-glucosamine + L-glutamate
   enzyme: UDP-N-acetyl-3-dehydro-alpha-D-glucosamine 3-aminotranferase (EC 2.6.1.122)
   note: natural substrates
   ids: MetaCyc RXN-22424; BRENDA BR53369
Gene names in square brackets are Swiss-Prot proteins with that EC number.